MNXR149132: reaction in the MetaNetX namespace

Reaction: CMP + a ganglioside GQ1b (d18:1(4E)) = CMP-N-acetylneuraminate + GT1b
Not balanced or not checked.
EC numbers: 2.4.99.-

The same reaction in each source database:
- KEGG R05950: CMP-N-acetylneuraminate + GT1b <=> CMP + GQ1b
